Tbl1xr1 (MGI:MGI:2441730)
GO-CAM causal activity model. Organism: Mus musculus.

Annotated activities:
- Tbl1xr1 has DNA binding [direct assay: PMID 14980219]
- Tbl1xr1 acts causally upstream of or within negative regulation of DNA-templated transcription [mutant phenotype: PMID 14980219]
- Tbl1xr1 acts causally upstream of or within response to dietary excess [mutant phenotype: PMID 23499424]
- Tbl1xr1 acts causally upstream of or within white fat cell differentiation [mutant phenotype: PMID 23499424]
- Tbl1xr1 acts causally upstream of or within regulation of gene expression [mutant phenotype: PMID 23499424]
- Tbl1xr1 acts causally upstream of or within multicellular organism growth [mutant phenotype: PMID 23499424]
- Tbl1xr1 acts causally upstream of or within fat pad development [mutant phenotype: PMID 23499424]
- Tbl1xr1 acts causally upstream of or within lipid catabolic process [mutant phenotype: PMID 23499424]
- Tbl1xr1 acts causally upstream of or within regulation of triglyceride metabolic process [mutant phenotype: PMID 23499424]
- Tbl1xr1 acts causally upstream of or within blastocyst hatching [mutant phenotype: PMID 27869233]
- Tbl1xr1 acts causally upstream of or within adipose tissue development [mutant phenotype: PMID 23499424]
- Tbl1xr1 acts causally upstream of or within proteasome-mediated ubiquitin-dependent protein catabolic process [mutant phenotype: PMID 14980219]
- Tbl1xr1 has protein binding; input Ube2d1 [physical interaction: PMID 14980219]
- Tbl1xr1 has transcription corepressor activity [mutant phenotype: PMID 14980219]
Other statements:
- Tbl1xr1 (located in nucleus) [curator inference: PMID 14980219]